1-deoxy-D-xylulose 5-phosphate biosynthesis in Ralstonia pickettii (strain 12J)

Class: Metabolic intermediate biosynthesis

Sub-pathway: 1-deoxy-D-xylulose 5-phosphate from D-glyceraldehyde 3-phosphate and pyruvate
Step 1 of 1: 1-deoxy-D-xylulose-5-phosphate synthase, gene dxs (Rpic_2426), UniProt B2U930, EC 2.2.1.7
  D-glyceraldehyde 3-phosphate + pyruvate + H(+) = 1-deoxy-D-xylulose 5-phosphate + CO2 [RHEA:12605]
  Cofactors: Mg(2+), thiamine diphosphate
  Function: Catalyzes the acyloin condensation reaction between C atoms 2 and 3 of pyruvate and glyceraldehyde 3-phosphate to yield 1-deoxy-D-xylulose-5-phosphate (DXP).
  Evidence for the pathway: by sequence model
